MNXR135180: 4-cresol:acceptor oxidoreductase (methyl-hydroxylating)

Reaction: a reduced ferredoxin [iron-sulfur] cluster + 4-hydroxybenzaldehyde = ferredoxin + 4-methylphenol + H2O
Not balanced or not checked.
Compounds:
- a reduced ferredoxin [iron-sulfur] cluster (MNXM169; metacycM:Reduced-ferredoxins), Fe2S2*8, charge 1, SMILES [*][*][Fe+2]1([*][*])[S-2][Fe+3]([*][*])([*][*])[S-2]1
- 4-hydroxybenzaldehyde (MNXM577; chebi:17597), C7H6O2, charge 0, SMILES O=CC1=CC=C(O)C=C1
- ferredoxin (MNXM2674; chebi:5017)
- 4-methylphenol (MNXM828; chebi:17847), C7H8O, charge 0, SMILES CC1=CC=C(O)C=C1
- H2O (WATER; mnx:WATER), H2O, charge 0, SMILES [H]O[H]
EC numbers: 1.17.99.1 (Transferred entry: 1.17.9.1)

The same reaction in each source database:
- ModelSEED rxn06214 (4-cresol:acceptor oxidoreductase (methyl-hydroxylating)): H2O + p-Cresol + Ferredoxin = p-Hydroxybenzaldehyde + Reducedferredoxin
